Ceramide transfer protein (gene CERT1, UniProt Q5M7Y0, HMDBP12121); also called CERT, Collagen type IV alpha-3-binding protein, Goodpasture antigen-binding protein, GPBP

Organism: Danio rerio
Specific function: Shelters ceramides and diacylglycerol lipids inside its START domain and mediates the intracellular trafficking of ceramides and diacylglycerol lipids in a non-vesicular manner (By similarity). Isoform 1 plays a role in neural development and skeletal muscle development. Negatively regulates apoptosis during development.
Domains: START (PF01852), PH (PF00169)

Associated metabolites
Diacylglycerol

Gene Ontology
Biological process: ceramide transport; ER to Golgi ceramide transport; intermembrane lipid transfer; muscle organ development
Cellular component: cytosol; endoplasmic reticulum; membrane; Golgi apparatus
Molecular function: ceramide 1-phosphate binding; ceramide 1-phosphate transfer activity; ceramide binding; ceramide transfer activity; phosphatidylinositol-4-phosphate binding

References
PMID 23594743, PMID 18424781